Organism: Vibrio parahaemolyticus serotype O3:K6 (strain RIMD 2210633)

Member: tRNA (guanine-N(7)-)-methyltransferase, gene trmB (VP2625), UniProt Q87LI7, EC 2.1.1.33
  guanosine(46) in tRNA + S-adenosyl-L-methionine = N(7)-methylguanosine(46) in tRNA + S-adenosyl-L-homocysteine [RHEA:42708]
  Function: Catalyzes the formation of N(7)-methylguanine at position 46 (m7G46) in tRNA.
  Evidence for the pathway: by sequence model

Pathway: N(7)-methylguanine-tRNA biosynthesis (trna modification) in Vibrio parahaemolyticus serotype O3:K6 (strain RIMD 2210633).
